Data on one enzyme class from the literature (BRENDA) (part 1 of 2)
Substrates and products in Pseudomonas taetrolens: (S)-malate + 2,6-dichlorophenol indophenol -> oxaloacetate + reduced 2,6-dichlorophenol indophenol (49.3% of the activity with lactose) [Oh 2020]; cellobiose + 2,6-dichlorophenolindophenol -> ? + reduced 2,6-dichlorophenolindophenol (64.3% of the activity with lactose) [Oh 2020]; lactose + 2,6-dichlorophenolindophenol -> lactobionic acid + reduced 2,6-dichlorophenolindophenol [Oh 2020]; maltose + 2,6-dichlorophenolindophenol -> ? + reduced 2,6-dichlorophenolindophenol [Oh 2020]; the enzyme only oxidized disaccharides with reducing-end glucosyl residues, such as lactose, but not monosaccharides [Oh 2020]
Metals and ions in Pseudomonas taetrolens: FeCl2 (1 mM, 9.4% increase in activity) [Oh 2020]
Inhibitors (-) in Pseudomonas taetrolens: AlCl3 (1 mM, 30.1% of the activity without metal ion) [Oh 2020]; CaCl2 (1 mM, 72.8% of the activity without metal ion) [Oh 2020]; CoCl2 (1 mM, 63.7% of the activity without metal ion) [Oh 2020]; CuCl2 (1 mM, 12.4% of the activity without metal ion) [Oh 2020]; KCl (1 mM, 97.5% of the activity without metal ion) [Oh 2020]; MgCl2 (1 mM, 67.3% of the activity without metal ion) [Oh 2020]; MnCl2 (1 mM, 75.2% of the activity without metal ion) [Oh 2020]; NaCl (1 mM, 95.3% of the activity without metal ion) [Oh 2020]; NiCl2 (1 mM, 65.1% of the activity without metal ion) [Oh 2020]; ZnCl2 (1 mM, 29.7% of the activity without metal ion) [Oh 2020]
KM in Pseudomonas taetrolens: 0.08 mM for maltose (pH 5.5, 30°C) [Oh 2020]; 0.27 mM for (S)-malate (pH 5.5, 30°C) [Oh 2020]; 0.59 mM for cellobiose (pH 5.5, 30°C) [Oh 2020]; 0.71 mM for lactose (pH 5.5, 30°C) [Oh 2020]
kcat in Pseudomonas taetrolens: 7.22 s-1 for maltose (pH 5.5, 30°C) [Oh 2020]; 7.35 s-1 for (S)-malate (pH 5.5, 30°C) [Oh 2020]; 10.55 s-1 for cellobiose (pH 5.5, 30°C) [Oh 2020]; 14.67 s-1 for lactose (pH 5.5, 30°C) [Oh 2020]
kcat/KM in Pseudomonas taetrolens: 8.61 mM-1 s-1 for maltose (pH 5.5, 30°C) [Oh 2020]; 17.86 mM-1 s-1 for cellobiose (pH 5.5, 30°C) [Oh 2020]; 20.76 mM-1 s-1 for lactose (pH 5.5, 30°C) [Oh 2020]; 27.66 mM-1 s-1 for (S)-malate (pH 5.5, 30°C) [Oh 2020]
Specific activity in Pseudomonas taetrolens: 9.3 µmol/min/mg (pH 5.5, 30°C, substrate: lactose) [Oh 2020]
Molecular weight in Pseudomonas taetrolens: 54000 Da (gel filtration) [Oh 2020]
pH optimum in Pseudomonas taetrolens: 7 [Oh 2020]
pH range in Pseudomonas taetrolens: 6-12 (pH 6.0: about 60% of maximal activity, pH 12.0: about 50% of maximal activity) [Oh 2020]
Temperature optimum in Pseudomonas taetrolens: 30 °C [Oh 2020]
Temperature range in Pseudomonas taetrolens: 15-50 °C (15°C: about 80% of maximal activity, 50°C: about 65% of maximal activity) [Oh 2020]
pH stability in Pseudomonas taetrolens: 1-2 (1 h, about 50% loss of activity) [Oh 2020]; 5 (1 h, about 70% loss of activity) [Oh 2020]; 6 (1 h, about 60% loss of activity) [Oh 2020]; 7 (1 h, no loss of activity) [Oh 2020]; 8 (1 h, about 15% loss of activity) [Oh 2020]; 9 (1 h, about 35% loss of activity) [Oh 2020]; 10 (1 h, about 40% loss of activity) [Oh 2020]
Thermal stability in Pseudomonas taetrolens: 20 °C (1 h, no loss of activity) [Oh 2020]; 35 °C (1 h, 10% loss of activity) [Oh 2020]; 40 °C (1 h, 30% loss of activity) [Oh 2020]; 45 °C (1 h, 80% loss of activity) [Oh 2020]
Cloning in Pseudomonas taetrolens: expression in Escherichia coli [Oh 2020]
Application in Pseudomonas taetrolens: industry (the lactose-oxidizing activity of malate:quinone oxidoreductase can be used for producing lactobionic acid (LBA), a valuable organic acid used in the cosmetic, food, and pharmaceutical industries) [Oh 2020]
Natural substrates and products in Plasmodium falciparum: (S)-malate + ubiquinone -> oxaloacetate + ubiquinol (the enzyme is involved in three pathways (mitochondrial electron transport chain, the tricarboxylic acid cycle and the fumarate cycle)) [Hartuti 2018]
Substrates and products in Plasmodium falciparum: (S)-malate + decylubiquinone -> oxaloacetate + decylubiquinol [Hartuti 2018, Wang 2019]
Inhibitors (-) in Plasmodium falciparum: ferulenol (inhibits parasite growth and shows strong synergism in combination with atovaquone, an anti-malarial and bc1 complex inhibitor) [Hartuti 2018]; 1,1'-[furan-2,5-diylbis(3-chloro-1,4-phenylene)]bisguanidine (inhibits growth of cultured parasite) [Wang 2019]; 2-cycloheptyl-5-[4-methoxy-3-[4-[4-(2H-tetrazol-5-yl)phenoxy]butoxy]phenyl]-4,4-dimethylpyrazol-3-one (inhibits growth of cultured parasite) [Wang 2019]; 2-[3-chloro-4-[5-[2-chloro-4-(diaminomethylideneamino)phenyl]furan-2-yl]phenyl]guanidine (inhibits growth of cultured parasite) [Wang 2019]; 3-cycloheptyl-4abeta,5,8,8abeta-tetrahydro-1-[3-[4-[4-(2H-tetrazole-5-yl)phenoxy]butoxy]-4-methoxyphenyl]phthalazine-4(3H)-one (inhibits growth of cultured parasite) [Wang 2019]; 3-[7-[(3,5-dimethylbenzyl)oxy]-4,8-dimethyl-2-oxo-2H-chromen-3-yl]propanoic acid [Wang 2019]; 5-bromo-2-chloro-N-(5-mercapto-1,3,4-thiadiazol-2-yl)benzamide [Wang 2019]; N-[2-(1H-indol-3-yl)ethyl]-2-oxo-2H-chromene-3-carboxamide [Wang 2019]
IC50 in Plasmodium falciparum: 0.00925 mM for ferulenol (pH 7.0, 37°C) [Hartuti 2018]; 0.0000726 mM for 3-cycloheptyl-4abeta,5,8,8abeta-tetrahydro-1-[3-[4-[4-(2H-tetrazole-5-yl)phenoxy]butoxy]-4-methoxyphenyl]phthalazine-4(3H)-one (pH 7.0, 37°C) [Wang 2019]; 0.000343 mM for 5-bromo-2-chloro-N-(5-mercapto-1,3,4-thiadiazol-2-yl)benzamide (pH 7.0, 37°C) [Wang 2019]; 0.001099 mM for 2-cycloheptyl-5-[4-methoxy-3-[4-[4-(2H-tetrazol-5-yl)phenoxy]butoxy]phenyl]-4,4-dimethylpyrazol-3-one (pH 7.0, 37°C) [Wang 2019]; 0.00115 mM for 1,1'-[furan-2,5-diylbis(3-chloro-1,4-phenylene)]bisguanidine (pH 7.0, 37°C) [Wang 2019]; 0.0036 mM for 3-[7-[(3,5-dimethylbenzyl)oxy]-4,8-dimethyl-2-oxo-2H-chromen-3-yl]propanoic acid (pH 7.0, 37°C) [Wang 2019]; 0.00396 mM for 2-[3-chloro-4-[5-[2-chloro-4-(diaminomethylideneamino)phenyl]furan-2-yl]phenyl]guanidine (pH 7.0, 37°C) [Wang 2019]; 0.00406 mM for N-[2-(1H-indol-3-yl)ethyl]-2-oxo-2H-chromene-3-carboxamide (pH 7.0, 37°C) [Wang 2019]
KM in Plasmodium falciparum: 0.0062 mM for decylubiquinone (pH 7.0, 37°C) [Hartuti 2018]; 5.99 mM for (S)-malate (pH 7.0, 37°C) [Hartuti 2018]
Function in Plasmodium falciparum: drug target (the enzyme is a potential antimalarial drug target against the apicomplexan parasite Plasmodium falciparum, because the enzyme is absent in humans. Ferulenol inhibits parasite growth and shows strong synergism in combination with atovaquone, an anti-malarial and bc1 complex inhibitor) [Hartuti 2018]; metabolism (the enzyme is involved in three pathways (mitochondrial electron transport chain, the tricarboxylic acid cycle and the fumarate cycle)) [Hartuti 2018]; physiological function (the enzyme is essential for parasite survival, at least, in the intra-erythrocytic asexual stage) [Hartuti 2018]; drug target (the enzyme is a potential antimalarial drug target) [Wang 2019]; physiological function (the enzyme is involved in the pathways of mitochondrial electron transport chain, tricarboxylic acid cycle, and fumarate cycle. The enzyme is essential for the survival of Plasmodium falciparum in asexual stage) [Wang 2019]; physiological function (the enzyme is required for development of experimental cerebral malaria of asexual-blood-stage Plasmodium parasites) [Niikura 2017]
Localisation in Plasmodium falciparum: membrane (membrane bound) [Hartuti 2018]; mitochondrion [Wang 2019, Niikura 2017]
pH optimum in Plasmodium falciparum: 7.3 [Hartuti 2018]
pH range in Plasmodium falciparum: 6.8-8.2 (no significant difference in activity from pH 6.8 to 8.2) [Hartuti 2018]
Temperature optimum in Plasmodium falciparum: 37 °C [Hartuti 2018]
Temperature range in Plasmodium falciparum: 25-40 °C (25-30°C: about 50% of maximal activity, 40°C: about 90% of maximal activity) [Hartuti 2018]
Cloning in Plasmodium falciparum: overexpression in an Escherichia coli BL21Star(DE3) [Hartuti 2018]; overexpression in the Escherichia coli [Wang 2019]
Substrates and products in Pseudomonas putida: (S)-malate + oxidized 2,6-dichlorophenol indophenol -> oxaloacetate + reduced 2,6-dichlorophenol indophenol [Phizackerley 1969, Phizackerley 1966]; (S)-malate + ubiquinone-0 -> oxaloacetate + ubiquinol-0 [Phizackerley 1969]; (S)-malate + ubiquinone-6 -> oxaloacetate + ubiquinol-6 [Phizackerley 1969]; (S)-malate + ubiquinone-9 -> oxaloacetate + ubiquinol-9 [Phizackerley 1969]; (S)-malate + vitamin K1 -> oxaloacetate + reduced vitamin K1 [Phizackerley 1969]; (S)-malate + vitamin K3 -> oxaloacetate + reduced vitamin K3 [Phizackerley 1969]; (S)-malate + ubiquinone-9 -> oxaloacetate + ubiquinol-9 (in the presence of both FAD and phospholipid the enzyme catalyzes the reduction of quinone by L-malate at rates equivalent to these obtained with 2,6-dichlorophenol-indophenol as terminal acceptor) [Phizackerley 1966]
Cofactors in Pseudomonas putida: FAD (Km: 0.0004 mM) [Phizackerley 1969]; FAD (triple cofactor requirement for FAD, quinone and phospholipid. The formation of reduced forms of FAD is not detected, but in the presence of both FAD and phospholipid the enzyme catalyzes the reduction of quinone by L-malate at rates equivalent to the rate obtained with 2,6-dichlorophenol-indophenol as terminal acceptor. Km-value for FAD is 0.0004 mM) [Phizackerley 1966]; menadione (triple cofactor requirement for FAD, quinone and phospholipid. Maximum rate when phosphatidylethanolamine is added to the enzyme before the quinone) [Phizackerley 1966]; ubiquinone-0 (triple cofactor requirement for FAD, quinone and phospholipid. Maximum activation rate when phosphatidylethanolamine is added to the enzyme before the quinone) [Phizackerley 1966]; ubiquinone-9 (triple cofactor requirement for FAD, quinone and phospholipid. The formation of reduced forms of FAD is not detected, but in the presence of both FAD and phospholipid the enzyme catalyzes the reduction of quinone by L-malate at rates equivalent to the rate obtained with 2,6-dichlorophenol-indophenol as terminal acceptor. The quinone is identified as ubiquinone 9. Km-value for ubiquinone 9 is 0.0024 mM) [Phizackerley 1966]; vitamin K1 (with both vitamin K1 and ubiquinone-9, maximum rates are obtained by exposing the enzyme to phospholipid and quinone simultaneously, but, when phosphatidylethanolamine is added to the enzyme before either of these quinones, the rates are much lower) [Phizackerley 1966]
Activators (+) in Pseudomonas putida: Phospholipid (activates) [Phizackerley 1969]; Phospholipid (the nature of the phospholipid required to activate the enzyme depends on the nature of the quinone used in the assay system. When 2-methyl-1,4-naphthoquinone is used, a wide variety of phospholipids, including all these isolated from the organism, will activate the enzyme, but when coenzyme Q9 is used the phospholipid specificity of the enzyme is much more restricted, and the most effective activator is the unsaturated phosphatidylethanolamine isolated from the organism) [Phizackerley 1966]
Inhibitors (-) in Pseudomonas putida: Sodium amytal (1 mM, competitive with respect to phosphatidylethanolamine, noncompetitive with respect to FAD) [Phizackerley 1969]
KM in Pseudomonas putida: 0.0024 mM for ubiquinone-9 [Phizackerley 1969]; 0.45 mM for (S)-malate [Phizackerley 1969]; 3 mM for vitamin K3 [Phizackerley 1969]; 0.0024 mM for ubiquinone 9 (pH 7.0, 20°C) [Phizackerley 1966]; 0.45 mM for (S)-malate (pH 7.0, 20°C) [Phizackerley 1966]
Specific activity in Pseudomonas putida: 9.3 µmol/min/mg [Phizackerley 1969]
Localisation in Pseudomonas putida: membrane (firmly bound to) [Phizackerley 1969]; membrane (bound to the cell-wall membrane) [Phizackerley 1966]
pH optimum in Pseudomonas putida: 7 (assay at) [Phizackerley 1966]
Temperature optimum in Pseudomonas putida: 20 °C (assay at) [Phizackerley 1966]
Thermal stability in Pseudomonas putida: 20 °C (24 h, 85% loss of activity) [Phizackerley 1969]
Storage in Pseudomonas putida: -15°C, 24 h, 70% loss of activity [Phizackerley 1969]; 0°C, 24 h, 50% loss of activity [Phizackerley 1969]
Purification in Pseudomonas putida: partial [Phizackerley 1966]
Natural substrates and products in Bacillus sp. (in: Bacteria): (S)-malate + quinone -> oxaloacetate + quinol [Kabashima 2013]
Substrates and products in Bacillus sp. (in: Bacteria): (S)-malate + dimethyl naphthoquinone -> oxaloacetate + dimethyl naphthoquinol [Kabashima 2013]; (S)-malate + duroquinone -> oxaloacetate + duroquinol [Kabashima 2013]; (S)-malate + menaquinone-1 -> oxaloacetate + menaquinol-1 (menadione as the direct electron acceptor and dichloroindophenol, DCIP, as the final electron-acceptor) [Kabashima 2013]; (S)-malate + ubiquinone -> oxaloacetate + ubiquinol [Kabashima 2013]; the enzyme shows specificity towards ubiquinone, duroquinone, and dimethyl naphthoquinone in addition to menaquinone. And the enzyme also shows malate dehydrogenase activity, EC 1.1.1.37, overview [Kabashima 2013]
Cofactors in Bacillus sp. (in: Bacteria): FAD (noncovalently bound as a prosthetic group) [Kabashima 2013]; menaquinone [Kabashima 2013]; the enzymeis active with duroquinone and dimethyl naphthoquinone [Kabashima 2013]; ubiquinone [Kabashima 2013]
Inhibitors (-) in Bacillus sp. (in: Bacteria): CoCl2 (79% inhibition at 1 mM) [Kabashima 2013]; CuCl2 (completely inhibits the enzyme at 0.01 mM) [Kabashima 2013]; CuSO4 (completely inhibits the enzyme at 0.1 mM) [Kabashima 2013]; MnCl2 (86% inhibition at 1 mM) [Kabashima 2013]; o-phenanthroline does not significantly affect activity [Kabashima 2013]; NaN3 (65% inhibition at 1 mM) [Kabashima 2013]; NiSO4 (67% inhibition at 1 mM) [Kabashima 2013]; pyridoxal 5'-phosphate (28% inhibition at 1 mM) [Kabashima 2013]
Function in Bacillus sp. (in: Bacteria): because of the differences in the redox potentials of NAD+ and quinones, the MQO-catalyzed reaction progresses spontaneously compared to the MDH-catalyzed reaction, EC 1.1.1.37 [Kabashima 2013]
Subunits in Bacillus sp. (in: Bacteria): dimer (2 * 50000, about, SDS-PAGE) [Kabashima 2013]
Molecular weight in Bacillus sp. (in: Bacteria): 50000 Da (2 * 50000, about, SDS-PAGE) [Kabashima 2013]; 92000 Da (gel filtration) [Kabashima 2013]
pH optimum in Bacillus sp. (in: Bacteria): 7.5 [Kabashima 2013]
Temperature optimum in Bacillus sp. (in: Bacteria): 45 °C [Kabashima 2013]
Cloning in Bacillus sp. (in: Bacteria): DNA and amino acid sequence determination and analysis, phylogenetic analysis [Kabashima 2013]
Natural substrates and products in Corynebacterium glutamicum: (S)-malate + acceptor -> oxaloacetate + reduced acceptor (the enzyme takes part in the citric acid cycle. It oxidizes L-malate to oxaloacetate and donates electrons to ubiquinone-1 and other artificial acceptors or, via the electron transfer chain, to oxygen. NAD is not an acceptor and the natural direct acceptor for the enzyme is most likely a quinone. A mutant completely lacking Mqo activity grows poorly on several substrates tested. This enzyme might be especially important when a net flux from malate to oxaloacetate is required, but the intracellular concentrations of the reactants are unfavourable for the NAD-dependent reaction (EC 1.1.1.37)) [Molenaar 1998]; Corynebacterium glutamicum possesses two types of L-malate dehydrogenase, a membrane-associated malate:quinone oxidoreductase (MQO) and a cytoplasmic malate dehydrogenase (MDH, EC 1.1.1.37). MQO, MDH, and succinate dehydrogenase (SDH) activities are regulated coordinately in response to the carbon and energy source for growth. Compared to growth on glucose, these activities are increased during growth on lactate, pyruvate, or acetate, substrates which require high citric acid cycle activity to sustain growth. MQO is the most important malate dehydrogenase in the physiology of Corynebacterium glutamicum. A mutant with a site-directed deletion in the mqo gene does not grow on minimal medium. Growth can be partially restored in this mutant by addition of the vitamin nicotinamide. In contrast, a double mutant lacking MQO and MDH does not grow even in the presence of nicotinamide. MDH is able to take over the function of MQO in an mqo mutant, but this requires the presence of nicotinamide in the growth medium. It is shown that addition of nicotinamide leads to a higher intracellular pyridine nucleotide concentration, which probably enables MDH to catalyze malate oxidation. Purified MDH catalyzes oxaloacetate reduction much more readily than malate oxidation at physiological pH. In a reconstituted system with isolated membranes and purified MDH, MQO and MDH catalyze the cyclic conversion of malate and oxaloacetate, leading to a net oxidation of NADH. Evidence is presented that this cyclic reaction also takes place in vivo [Molenaar 2000]; the loss of malate:quinone oxidoreductase activity down-regulates the flux of the tricarboxylic acid cycle to maintain the redox balance and results in redirection of oxaloacetate into L-lysine biosynthesis [Mitsuhashi 2006]
Substrates and products in Corynebacterium glutamicum: (S)-malate + 2,6-dichlorophenol indophenol -> oxaloacetate + reduced 2,6-dichlorophenol indophenol [Molenaar 1998]; (S)-malate + ubiquinone-1 -> oxaloacetate + reduced ubiquinone-1 (ubiquinone-1 is directly reduced by the enzyme) [Molenaar 1998]
Cofactors in Corynebacterium glutamicum: FAD (is probably a tightly but non-covalently bound prosthetic group) [Molenaar 1998]
Activators (+) in Corynebacterium glutamicum: 2-methyl-1,4-naphthoquinone (reduction of 2,6-dichlorophenol indophenol by solubilized enzyme is activated significantly by addition of the quinones decylubiquinone, duroquinone, 2-methyl-1,4-naphthoquinone (vitamin K3), ubiquinone-0 and ubiquinone-1. Optimal activation is observed with ubiquinone-1) [Molenaar 1998]; decylubiquinone (reduction of 2,6-dichlorophenol indophenol by solubilized enzyme is activated significantly by addition of the quinones decylubiquinone, duroquinone, 2-methyl-1,4-naphthoquinone (vitamin K3), ubiquinone-0 and ubiquinone-1. Optimal activation is observed with ubiquinone-1) [Molenaar 1998]; duroquinone (reduction of 2,6-dichlorophenol indophenol by solubilized enzyme is activated significantly by addition of the quinones decylubiquinone, duroquinone, 2-methyl-1,4-naphthoquinone (vitamin K3), ubiquinone-0 and ubiquinone-1. Optimal activation is observed with ubiquinone-1) [Molenaar 1998]; Lipid (activates) [Molenaar 1998]; ubiquinone-0 (reduction of 2,6-dichlorophenol indophenol by solubilized enzyme is activated significantly by addition of the quinones decylubiquinone, duroquinone, 2-methyl-1,4-naphthoquinone (vitamin K3), ubiquinone-0 and ubiquinone-1. Optimal activation is observed with ubiquinone-1) [Molenaar 1998]; ubiquinone-1 (reduction of 2,6-dichlorophenol indophenol by solubilized enzyme is activated significantly by addition of the quinones decylubiquinone, duroquinone, 2-methyl-1,4-naphthoquinone (vitamin K3), ubiquinone-0 and ubiquinone-1. Optimal activation is observed with ubiquinone-1) [Molenaar 1998]
Inhibitors (-) in Corynebacterium glutamicum: KSCN [Molenaar 1998]
Localisation in Corynebacterium glutamicum: membrane (a peripheral membrane protein that can be released from the membrane by addition of chelators) [Molenaar 1998]; membrane [Molenaar 2000]
Storage in Corynebacterium glutamicum: when frozen, the activity is stable for several months [Molenaar 1998]; when stored on ice, the half-life is approximately 120 h, important stabilizing conditions for storage on ice are the presence of EDTA and EGTA. the presence of glycerol, and pH 6. The presence of Mg2+ and Ca2+ has a destabilizing effect [Molenaar 1998]
Purification in Corynebacterium glutamicum: native and His-tagged enzyme [Molenaar 1998]
Application in Corynebacterium glutamicum: biotechnology (the disruption of the mqo gene results in increased L-lysine production. The mutation supports industrial levels of L-lysine production in Corynebacterium glutamicum) [Mitsuhashi 2006]
Natural substrates and products in Pseudomonas oleovorans: (S)-malate + a quinone -> oxaloacetate + a quinol [Igeno 2011]; (S)-malate + ubiquinone -> oxaloacetate + ubiquinol [Luque-Almagro 2011]
Substrates and products in Pseudomonas oleovorans: (S)-malate + ubiquinone -> oxaloacetate + ubiquinol (with dichlorophenolindophenol as terminal acceptor) [Luque-Almagro 2011]
Cofactors in Pseudomonas oleovorans: the enzyme is active with 2,6-dichlorophenolindophenol [Luque-Almagro 2011]; ubiquinone [Luque-Almagro 2011]
Function in Pseudomonas oleovorans: physiological function (the enzyme is involved in cyanide degradation in association with the cyanide-insensitive electron-transfer chain) [Igeno 2011]; oxaloacetate reacts chemically inside the cyanide-insensitive cells to produce a cyanohydrin (2-hydroxynitrile), which is further converted to ammonium. The nitrile is transiently accumulated in cyanide-containing media [Luque-Almagro 2011]; physiological function (the enzyme is a component of the electron transfer chain in Pseudomonas pseudoalcaligenes CECT5344 cells, overview) [Luque-Almagro 2011]
Localisation in Pseudomonas oleovorans: membrane [Luque-Almagro 2011]
Source tissue in Pseudomonas oleovorans: effect of the carbon source in the growth of Pseudomonas pseudoalcaligenes CECT5344 with cyanide as a nitrogen source compared to ammonium, overview. Strain CECT5344 requires an additional carbon source for assimilating cyanide as a nitrogen source [Igeno 2011]
pH optimum in Pseudomonas oleovorans: 8 (assay at) [Luque-Almagro 2011]
Temperature optimum in Pseudomonas oleovorans: 30 °C (assay at) [Luque-Almagro 2011]
Substrates and products in Mycolicibacterium smegmatis: (S)-malate + ubiquinone-1 -> oxaloacetate + ubiquinol-1 [Mogi 2009]
Inhibitors (-) in Mycolicibacterium smegmatis: (S)-malate (in the presence of polymyxin B, enzyme kinetics changes from the Michaelis-Menten type to substrate inhibition kinetics with the substrate inhibition constant Ksi of 57.4 microg/ml) [Mogi 2009]; nanaomycin A (naphthoquinone derivative) [Mogi 2009]; Polymyxin B (cationic decapeptide. Primary site of action is the quinone-binding site, amino acid sequence is examined and possible binding sites for L-malate and quinones are found) [Mogi 2009]
Ki in Mycolicibacterium smegmatis: in the presence of polymyxin B, enzyme kinetics changes from the Michaelis-Menten type to substrate inhibition kinetics with the substrate inhibition constant Ksi of 57.4 microg/ml. Polymyxin B inhibits the malate-dependent reaction noncompetitively with the Ki value of 7.0 microg/ml [Mogi 2009]
IC50 in Mycolicibacterium smegmatis: IC50 for polymyxin B is 4.2 microg/ml, IC50 for nanaomycin is 49 microg/ml [Mogi 2009]
KM in Mycolicibacterium smegmatis: 0.015 mM for ubiquinone-1 (pH 7.4, 25°C) [Mogi 2009]; 2.6 mM for (S)-malate (pH 7.4, 25°C) [Mogi 2009]
pH optimum in Mycolicibacterium smegmatis: 7.4 (assay at) [Mogi 2009]
Temperature optimum in Mycolicibacterium smegmatis: 25 °C (assay at) [Mogi 2009]
Natural substrates and products in Pseudomonas aeruginosa: the enzyme is required for growth on acetate and linear terpenes such as citronellol and citronellic acid [Foerster-Fromme 2005]; a mutant with an interrupted putative mqo gene, in which malate:quinone oxidoreductase, an enzyme involved in the citric acid cycle/glyoxylate cycle, is defective, shows a severe growth defect on ethanol and is unable to grow on acetate [Diaz-Perez 2007]
Substrates and products in Pseudomonas aeruginosa: (S)-malate + 2,6-dichlorphenolindophenol -> oxaloacetate + reduced 2,6-dichlorphenolindophenol (assay in presence of 2,3-dimethoxy-5-methyl-1,4-benzoquinone) [Foerster-Fromme 2005]
Localisation in Pseudomonas aeruginosa: membrane [Foerster-Fromme 2005]
Variants in Pseudomonas aeruginosa: construction of mqoB mutants by Tn5-Tc transposon insertion, class I mutants show strongly reduced growth on citronellol and citronellic acid, class II mutants grow normally on citronellic acid but reduced on citronellol, class III mutants are auxotroph, overview [Foerster-Fromme 2005]
pH optimum in Pseudomonas aeruginosa: 7.5 (assay at) [Foerster-Fromme 2005]
Temperature optimum in Pseudomonas aeruginosa: 30 °C (assay at) [Foerster-Fromme 2005]
Cloning in Pseudomonas aeruginosa: gene mqoB, DNA and amino acid sequence determination, analysis, and comparison, expression of mutant enzymes in Escherichia coli strain JM109 [Foerster-Fromme 2005]

Enzyme: EC 1.1.5.4: malate dehydrogenase (quinone).
Synonyms: EC 1.1.3.3, EC 1.1.99.16, FAD-dependent malate dehydrogenase, L-malate-quinone oxidoreductase, L-malate:quinone oxidoreductase, malate dehydrogenase, malate dehydrogenase (acceptor), malate-quinone oxidoreductase, malate-vitamin K reductase, malate: quinone oxidoreductase, malate:quinine oxidoreductase, malate:quinone oxidoreductase, malate:quinone reductase, menaquinone reductase, Mqo, MqoB, MQR, PfMQO
BRENDA pathways: citric acid cycle
KEGG pathways: Biosynthesis of secondary metabolites; Microbial metabolism in diverse environments; Pyruvate metabolism
MetaCyc pathways: TCA cycle I (prokaryotic); TCA cycle VI (Helicobacter); TCA cycle VII (acetate-producers); partial TCA cycle (obligate autotrophs)
Protein in Pseudomonas taetrolens: mqo (A0A0J6JSQ8) [Oh 2020]
Names used in Pseudomonas taetrolens: malate:quinone oxidoreductase [Oh 2020]; Mqo [Oh 2020]
Protein in Plasmodium falciparum: PF3D7_0616800 (C6KT09) (isolate 3D7) [Hartuti 2018, Wang 2019]; studied in [Niikura 2017]
Names used in Plasmodium falciparum: L-malate:quinone oxidoreductase [Hartuti 2018]; PfMQO [Hartuti 2018]; malate:quinone oxidoreductase [Wang 2019, Niikura 2017]; Mqo [Wang 2019, Niikura 2017]
Protein in Pseudomonas putida: Chester [Phizackerley 1969, Phizackerley 1966]
Names used in Pseudomonas putida: L-malate-quinone oxidoreductase [Phizackerley 1966]
Protein in Bacillus sp. (in: Bacteria): studied in [Kabashima 2013]
Names used in Bacillus sp. (in: Bacteria): malate:quinine oxidoreductase [Kabashima 2013]; menaquinone reductase [Kabashima 2013]; Mqo [Kabashima 2013]
Protein in Corynebacterium glutamicum: mqo (O69282) (a mutant completely lacking Mqo activity grows poorly on several substrates tested) [Molenaar 1998]; studied in [Molenaar 2000]; the L-lysine-producing mutant, Corynebacterium glutamicum B-6 carries a nonsense mutation in the mqo gene [Mitsuhashi 2006]
Names used in Corynebacterium glutamicum: malate dehydrogenase (acceptor) [Molenaar 1998]; malate:quinone oxidoreductase [Molenaar 1998, Molenaar 2000, Mitsuhashi 2006]; Mqo [Molenaar 1998, Molenaar 2000]
Protein in Pseudomonas oleovorans: several mqo genes [Igeno 2011]; isolated from the Guadalquivir River [Luque-Almagro 2011]
Names used in Pseudomonas oleovorans: malate-quinone oxidoreductase [Igeno 2011]; Mqo [Igeno 2011, Luque-Almagro 2011]; malate: quinone oxidoreductase [Luque-Almagro 2011]; malate:quinone oxidoreductase [Luque-Almagro 2011]
Protein in Mycolicibacterium smegmatis: studied in [Mogi 2009]
Names used in Mycolicibacterium smegmatis: malate:quinone oxidoreductase [Mogi 2009]; malate:quinone reductase [Mogi 2009]; MQR [Mogi 2009]
Protein in Pseudomonas aeruginosa: mqo2 (Q9HVF1) (gene mqoB; gene mqoB) [Foerster-Fromme 2005]; mqo2 (Q9HVF1) (ATCC 17933) [Diaz-Perez 2007]
Names used in Pseudomonas aeruginosa: malate:quinone oxidoreductase [Foerster-Fromme 2005, Diaz-Perez 2007]; Mqo [Foerster-Fromme 2005]; MqoB [Foerster-Fromme 2005]

References:
[Phizackerley 1969] Phizackerley, P.J.R. Malate dehydrogenase (FAD-linked) from Pseudomonas ovalis Chester (1969), Methods Enzymol., 13, 135-140.
[Molenaar 1998] Molenaar, D.; Van Der Rest, M.E.; Petrovic, S. Biochemical and genetic characterization of the membrane-associated malate dehydrogenase (acceptor) from Corynebacterium glutamicum (1998), Eur. J. Biochem., 254, 395-403.
[Molenaar 2000] Molenaar, D.; van der Rest, M.E.; Drysch, A.; Yucel, R. Functions of the membrane-associated and cytoplasmic malate dehydrogenases in the citric acid cycle of Corynebacterium glutamicum (2000), J. Bacteriol., 182, 6884-6891.
[Foerster-Fromme 2005] Foerster-Fromme, K.; Jendrossek, D. Malate:quinone oxidoreductase (MqoB) is required for growth on acetate and linear terpenes in Pseudomonas citronellolis (2005), FEMS Microbiol. Lett., 246, 25-31.
[Diaz-Perez 2007] Diaz-Perez, A.L.; Roman-Doval, C.; Diaz-Perez, C.; Cervantes, C.; Sosa-Aguirre, C.R.; Lopez-Meza, J.E.; Campos-Garcia, J. Identification of the aceA gene encoding isocitrate lyase required for the growth of Pseudomonas aeruginosa on acetate, acyclic terpenes and leucine (2007), FEMS Microbiol. Lett., 269, 309-316.
[Phizackerley 1966] Phizackerley, P.J.; Francis, M.J. Cofactor requirements of the L-malate dehydrogenase of Pseudomonas ovalis Chester (1966), Biochem. J., 101, 524-535.
[Mitsuhashi 2006] Mitsuhashi, S.; Hayashi, M.; Ohnishi, J.; Ikeda, M. Disruption of malate:quinone oxidoreductase increases L-lysine production by Corynebacterium glutamicum (2006), Biosci. Biotechnol. Biochem., 70, 2803-2806.
[Mogi 2009] Mogi, T.; Murase, Y.; Mori, M.; Shiomi, K.; Omura, S.; Paranagama, M.P.; Kita, K. Polymyxin B identified as an inhibitor of alternative NADH dehydrogenase and malate: quinone oxidoreductase from the Gram-positive bacterium Mycobacterium smegmatis (2009), J. Biochem., 146, 491-499.
[Igeno 2011] Igeno, M.; Becerra, G.; Guijo, M.; Merchan, F.; Blasco, R. Metabolic adaptation of Pseudomonas pseudoalcaligenes CECT5344 to cyanide: role of malate-quinone oxidoreductases, aconitase and fumarase isoenzymes (2011), Biochem. Soc. Trans., 39, 1849-1853.
[Kabashima 2013] Kabashima, Y.; Sone, N.; Kusumoto, T.; Sakamoto, J. Purification and characterization of malate:quinone oxidoreductase from thermophilic Bacillus sp. PS3 (2013), J. Bioenerg. Biomembr., 45, 131-136.
[Luque-Almagro 2011] Luque-Almagro, V.M.; Merchan, F.; Blasco, R.; Igeno, M.I.; Martinez-Luque, M.; Moreno-Vivian, C.; Castillo, F.; Roldan, M.D. Cyanide degradation by Pseudomonas pseudoalcaligenes CECT5344 involves a malate:quinone oxidoreductase and an associated cyanide-insensitive electron transfer chain (2011), Microbiology, 157, 739-746.
[Hartuti 2018] Hartuti, E.D.; Inaoka, D.K.; Komatsuya, K.; Miyazaki, Y.; Miller, R.J.; Xinying, W.; Sadikin, M.; Prabandari, E.E.; Waluyo, D.; Kuroda, M.; Amalia, E.; Matsuo, Y.; Nugroho, N.B.; Saimoto, H.; Pramisandi, A.; Watanabe, Y.I.; Mori, M.; Shiomi, K.; Balogun, E.O.; Shiba, T.; Harada, S.; Nozaki, T.; Kita, K. Biochemical studies of membrane bound Plasmodium falciparum mitochondrial L-malate quinone oxidoreductase, a potential drug target (2018), Biochim. Biophys. Acta Bioenerg., 1859, 191-200 .
[Wang 2019] Wang, X.; Miyazaki, Y.; Inaoka, D.; Hartuti, E.; Watanabe, Y.; Shiba, T.; Harada, S.; Saimoto, H.; Burrows, J.; Benito, F.; Nozaki, T.; Kita, K. Identification of Plasmodium falciparum mitochondrial malate puinone oxidoreductase inhibitors from the pathogen box (2019), Genes (Basel), 10, 471 .
[Oh 2020] Oh, Y.R.; Jang, Y.A.; Hong, S.H.; Eom, G.T. Purification and characterization of a malate quinone oxidoreductase from Pseudomonas taetrolens capable of producing valuable lactobionic acid (2020), J. Agric. Food Chem., 68, 13770-13778 .
[Niikura 2017] Niikura, M.; Komatsuya, K.; Inoue, S.; Matsuda, R.; Asahi, H.; Inaoka, D.; Kita, K.; Kobayashi, F. Suppression of experimental cerebral malaria by disruption of malate quinone oxidoreductase (2017), Malar. J., 16, 247 .